Organism: Francisella tularensis subsp. holarctica (strain FTNF002-00 / FTA)

Sub-pathway: GMP from XMP (L-Gln route)
Step 1 of 1: GMP synthase [glutamine-hydrolyzing], gene guaA (FTA_1130), UniProt A7NCA3, EC 6.3.5.2
  XMP + L-glutamine + ATP + H2O = GMP + L-glutamate + AMP + diphosphate + 2 H(+) [RHEA:11680]
  Function: Catalyzes the synthesis of GMP from XMP.
  Evidence for the pathway: by sequence model

Pathway: GMP biosynthesis (purine metabolism) in Francisella tularensis subsp. holarctica (strain FTNF002-00 / FTA).
